Organism: Homo sapiens
Source: CellChatDB, pathway

Members (10):
1. BDNF, KLK3, NGF, NGFR, NTF3, NTF4, NTRK1, NTRK2, NTRK3, SORT1

Category: NT